pre-mRNA-splicing factor ATP-dependent RNA helicase DHX15/PRP43
KEGG ortholog K12820
Symbol: DHX15, PRP43
EC: 5.6.2.6

## Pathways
* Spliceosome (map03040)

## Functional classification
* KEGG Orthology (KO) > Brite Hierarchies > Protein families: genetic information processing > Spliceosome
* KEGG Orthology (KO) > Brite Hierarchies > Protein families: genetic information processing > Ribosome biogenesis
* Enzymes > 5. Isomerases > 5.6  Isomerases altering macromolecular conformation > 5.6.2  Enzymes altering nucleic acid conformation > 5.6.2.6  RNA 3'-5' helicase
* Spliceosome > Complex A > U2 snRNP components > U2 related factors
* Spliceosome > Complex B > U2 snRNP components > U2 related factors
* Spliceosome > Complex C > U4/U6.U5 tri-snRNP components > U4/U6.U5 tri-SnRNP related factors
* Ribosome biogenesis > Eukaryotic type > 90S particles > Helicases

## Genes in model organisms
* Homo sapiens (human): DHX15
* Mus musculus (house mouse): Dhx15
* Drosophila melanogaster (fruit fly): Dhx15
* Caenorhabditis elegans (nematode): ddx-15
* Saccharomyces cerevisiae (budding yeast): PRP43
* Arabidopsis thaliana (thale cress): AT2G47250, AT3G62310, AT5G14900
* Rattus norvegicus (rat): Dhx15
* Danio rerio (zebrafish): dhx15
* Schizosaccharomyces pombe (fission yeast): prp43
* Oryza sativa japonica (Japanese rice): 4332645

## Cross-references
* COG: COG1643
* GO: 0034458

## References
* Combs DJ et al. Prp43p is a DEAH-box spliceosome disassembly factor essential for ribosome biogenesis. Mol Cell Biol 26:523-34 (2006) doi:10.1128/MCB.26.2.523-534.2006
* Yoshimoto R et al. Isolation and characterization of post-splicing lariat-intron complexes. Nucleic Acids Res 37:891-902 (2009) doi:10.1093/nar/gkn1002
